MIR3167 (Homo sapiens): relations recorded in Comparative Toxicogenomics Database

MIR3167 is affected by Didecyldimethylammonium [PMID 32763356]; methylisothiazolinone [PMID 31629900]; sodium arsenite [PMID 34032870].